FA2H (fatty acid 2-hydroxylase)
Signalling relations curated in SPIKE. Organism: Homo sapiens.

- Upstream: MYC inhibits (-) FA2H by transcription regulation. MYC putative target genes [Zeller 2006, PMID 17093053]
- Interacts with: UBQLN4 (IP) [PMID 16713569]